clemizole
Homo sapiens, Comparative Toxicogenomics Database, MeSH C084582

Clemizole results in increased expression of mRNA:
- CYP2B6, CYP3A4, G6PC1, PCK1 (PMID 31312845)

Clemizole results in increased activity of protein:
- NR1I2 (PMID 31312845)

Clemizole affects the localization of protein mutant form:
- NR1I3 (PMID 31312845)

Clemizole binds to protein:
- NR1I3 (PMID 31312845)

Clemizole results in decreased expression of mRNA:
- SCD (PMID 31312845)

Clemizole affects the expression of mRNA:
- THRSP (PMID 31312845)

Interactions in context:
- [clemizole co-treated with NR1I3 protein alternative form] results in increased expression of CYP2B6 mRNA (PMID 31312845)
- [clemizole co-treated with NR1I3 protein mutant form] results in increased expression of CYP2B6 mRNA (PMID 31312845)
- [clemizole results in increased activity of NR1I2 protein] which results in increased expression of CYP3A4 mRNA (PMID 31312845)
- clemizole promotes the reaction [MED1 protein binds to NR1I3 protein alternative form] (PMID 31312845)
- clemizole promotes the reaction [NCOA1 protein binds to NR1I3 protein] (PMID 31312845)
- clemizole promotes the reaction [NCOA1 protein binds to NR1I3 protein alternative form] (PMID 31312845)
- clemizole promotes the reaction [NCOA3 protein binds to NR1I3 protein] (PMID 31312845)
- clemizole binds to and results in increased activity of NR1I3 protein alternative form (PMID 31312845)
- clemizole inhibits the reaction [ethyl (5-(diethylglycyl)-10,11-dihydro-5H-dibenzo(b,f)azepin-3-yl)carbamate results in decreased activity of NR1I3 protein] (PMID 31312845)

Effects on cell and tissue processes:
- clemizole results in increased protein import into nucleus, in COS Cells (PMID 31312845)
- [clemizole results in increased protein import into nucleus] which results in increased localization of NR1I3 protein mutant form, in COS Cells (PMID 31312845)
